Text mining of the figure suggests these Homo sapiens genes: RHOA, RAC1, AMOT

Caption: Schematic depicting the mechanical regulation of the mammalian Hippo signaling pathway. Changes in mechanical tension, shear stress, and cell-cell contact can alter YAP and TAZ activity through the F-actin/RHOA/RAC1 axis. Additionally, the proteoglycan Agrin modulates YAP and TAZ activity via Integrin/FAK-mediated activation of the Hippo core kinases and by modulation of the dystroglyoprotein complex.
Paper: Regulation of Tissue Growth by the Mammalian Hippo Signaling Pathway. Kevin I. Watt, et al. Front Physiol. 2017;8:942. PMC5705614, F3
Pathway figure: Schematic depicting the mechanical regulation of the mammalian Hippo signaling pathway
